Regulon: FruR regulon
Organism: Tolumonas auensis DSM 9187
Source: RegPrecise 3
Regulator type: Transcription factor
Regulation mode: repressor
Size: 4 genes in 2 operons
Method: comparative genomics reconstruction; positions are relative to the first gene's start codon
Biological process: Fructose utilization
Effector: Fructose-1-phosphate; Fructose-1,6-diphosphate
Regulator family: LacI
Regulator locus tag: Tola_0289
Regulog: FruR - Psychromonadaceae/Aeromonadales

Regulated operons:
Operon fruR
  Site: GCTGTATCGTTTCAGC at -104 (score 5)
  fruR (Tola_0289): Fructose operon transcriptional regulator FruR, LacI family
Operon fruB-fruK-fruA
  Site: GCTGAAACGATACAGC at -168 (score 5.2)
  fruB (Tola_0288): Fructose-specific phosphocarrier protein HPr (EC 2.7.1.69) / PTS system, fructose-specific IIA component (EC 2.7.1.69)
  fruK (Tola_0287): 1-phosphofructokinase (EC 2.7.1.56)
  fruA (Tola_0286): PTS system, fructose-specific IIB component (EC 2.7.1.69) / PTS system, fructose-specific IIC component (EC 2.7.1.69)
